An enzyme

[Reaction]
  S-adenosyl-L-methionine + cytidine2498 in 23S rRNA = S-adenosyl-L-homocysteine + 2'-O-methylcytidine2498 in 23S rRNA

[Substrates]
  S-adenosyl-L-methionine; cytidine2498 in 23S rRNA

[Products]
  S-adenosyl-L-homocysteine; 2'-O-methylcytidine2498 in 23S rRNA

Name of this enzyme: 23S rRNA (cytidine2498-2'-O)-methyltransferase
EC 2.1.1.186
Class: Transferases > Transferring one-carbon groups > Methyltransferases
Systematic name: S-adenosyl-L-methionine:23S rRNA (cytidine2498-2'-O-)-methyltransferase
Also called: YgdE; rRNA large subunit methyltransferase M; RlmM

[Orthologs]
  23S rRNA (cytidine2498-2'-O)-methyltransferase (rlmM, K06968): E. coli rlmM

[History]
  EC 2.1.1.186 created 2010

[References]
  Purta E et al. YgdE is the 2'-O-ribose methyltransferase RlmM specific for nucleotide C2498 in bacterial 23S rRNA. Mol Microbiol 72:1147-58 (2009) PMID:19400805
